4-tert-octylphenol
Tigriopus japonicus, Comparative Toxicogenomics Database, MeSH C105260

4-tert-octylphenol results in decreased expression of mRNA:
- HSP70 (PMID 18722552)

4-tert-octylphenol results in increased expression of mRNA:
- HSPB6 (PMID 16688536)
